bis(1-chloro-2-propyl)phosphate
Homo sapiens, Comparative Toxicogenomics Database, MeSH C000629391

Interactions in context:
- [Flame Retardants results in increased abundance of bis(1-chloro-2-propyl)phosphate] which affects the expression of CDH5 protein (PMID 33677611)
- [Flame Retardants results in increased abundance of bis(1-chloro-2-propyl)phosphate] which affects the expression of MMP1 protein (PMID 33677611)
